Target: SOHLH2
Organism: Homo sapiens
Identifier: Q9NX45
Protein name: Spermatogenesis- and oogenesis-specific basic helix-loop-helix-containing protein 2

Regulation collected from pathway and interaction resources:
1. AR (Androgen receptor) regulates transcription of SOHLH2 [HTRIdb; PMID 20610535]
2. Binding partners, no direction known: ELOA2 [HPRD, SPIKE; PMID 16189514, 17145710]

Intercellular roles and location: intracellular